MNXR107156: L-arabinose:NAD+ 1-oxidoreductase

Reaction: NADH + L-arabinono-1,4-lactone + H(+) = L-arabinose + NAD(+)
Mass and charge balanced.
Compounds:
- NADH (MNXM10; chebi:57945), C21H27N7O14P2, charge -2, SMILES NC(=O)C1=CN([C@@H]2O[C@H](COP(=O)([O-])OP(=O)([O-])OC[C@H]3O[C@@H](N4C=NC5=C4N=CN=C5N)[C@H](O)[C@@H]3O)[C@@H](O)[C@H]2O)C=CC1
- L-arabinono-1,4-lactone (MNXM1674; chebi:17100), C5H8O5, charge 0, SMILES O=C1O[C@@H](CO)[C@H](O)[C@H]1O
- H(+) (MNXM1; mnx:PROTON), H, charge 1, SMILES [H+]
- L-arabinose (MNXM1369602; chebi:17535), C5H10O5, charge 0, SMILES OC1OC[C@H](O)[C@H](O)[C@H]1O
- NAD(+) (MNXM8; chebi:57540), C21H26N7O14P2, charge -1, SMILES NC(=O)C1=CC=C[N+]([C@@H]2O[C@H](COP(=O)([O-])OP(=O)([O-])OC[C@H]3O[C@@H](N4C=NC5=C4N=CN=C5N)[C@H](O)[C@@H]3O)[C@@H](O)[C@H]2O)=C1
EC numbers: 1.1.1.376 (L-arabinose 1-dehydrogenase [NAD(P)(+)]); 1.1.1.46 (L-arabinose 1-dehydrogenase)

The same reaction in each source database:
- KEGG R01757 (L-arabinose:NAD+ 1-oxidoreductase): L-Arabinose + NAD+ <=> L-Arabinono-1,4-lactone + NADH + H+
- ModelSEED rxn01289 (L-Arabinose:NAD+ 1-oxidoreductase; R01757): NAD + L-Arabinose = NADH + H+ + L-Arabinono-1,4-lactone
